MNXR190422: 2 3 cyclic nucleotide 2 phosphodiesterase 2 3 cyclic UMP

Reaction: 3'-UMP + H(+) = 2',3'-cyclophospho-UMP + H2O
Mass and charge balanced.
EC numbers: 3.1.4.16 (2',3'-cyclic-nucleotide 2'-phosphodiesterase); 4.6.1.18 (pancreatic ribonuclease)

The same reaction in each source database:
- BiGG 23CN2P2 (2 3 cyclic nucleotide 2 phosphodiesterase 2 3 cyclic UMP): H+ + 3  UMP C9H11N2O9P = H2O H2O + 2',3'-Cyclic UMP
- BiGG 23PDE2pp (2',3'-cyclic-nucleotide phosphodiesterase (UMP) (periplasm)): 3  UMP C9H11N2O9P + H+ = 2',3'-Cyclic UMP + H2O H2O
- BiGG RE1860E (2',3'-Cyclic-Nucleotide 3'-Phosphodiesterase): 3  UMP C9H11N2O9P + H+ = 2',3'-Cyclic UMP + H2O H2O
- KEGG R03538 (2',3'-cyclic UMP 3'-nucleotidohydrolase): 2',3'-Cyclic UMP + H2O <=> 3'-UMP
- MetaCyc RXN-14091: uridine 2'3'-cyclic monophosphate + H2O => uridine 3'-monophosphate + H+
- Rhea 27878: 2',3'-cyclophospho-UMP + H2O = 3'-UMP + H(+)
- SABIO-RK 516: H2O + 2',3'-Cyclic UMP = Uridine 3'-phosphate
- ModelSEED rxn02522 (2',3'-Cyclic UMP 3'-nucleotidohydrolase; 2',3'-cyclic-nucleotide 2'-phosphodiesterase (2',3'-cyclic UMP); 2',3'-cyclic-nucleotide phosphodiesterase (UMP); R03538): H2O + 2',3'-Cyclic UMP = H+ + 3'-UMP
- ModelSEED rxn19341 (2',3'-cyclic-nucleotide phosphodiesterase (UMP) (periplasm); 2',3'-Cyclic UMP 3'-nucleotidohydrolase; 2',3'-cyclic-nucleotide 2'-phosphodiesterase (2',3'-cyclic UMP); 2',3'-cyclic-nucleotide phosphodiesterase (UMP); 23PDE2pp): H2O + 2',3'-Cyclic UMP = H+ + 3'-UMP
- VMH 23PDE2: Water + 2,3-cyclic UMP(1-) => h + 3-UMP(2-)
- VMH RE1860C: Water + 2,3-cyclic UMP(1-) => h + 3-UMP(2-)
- VMH RE1860E: Water + 2,3-cyclic UMP(1-) => h + 3-UMP(2-)
